Organism: Drosophila melanogaster

Ligands in cell-cell communication lists:
1. side-VI: listed by FlyPhoneDB2; high rank; annotation

Receptor: beat-Va